Reaction: di-trans,octa-cis-undecaprenyl diphosphate + lipopolysaccharide (Helicobacter pylori) + H(+) = H. pylori core oligosaccharide-lipid A + Helicobacter pylori O-antigen
Mass and charge balanced.
Compounds:
- di-trans,octa-cis-undecaprenyl diphosphate (MNXM1364683; chebi:58405), C55H89O7P2, charge -3, SMILES CC(C)=CCC/C(C)=C/CC/C(C)=C/CC/C(C)=C\CC/C(C)=C\CC/C(C)=C\CC/C(C)=C\CC/C(C)=C\CC/C(C)=C\CC/C(C)=C\CC/C(C)=C\COP(=O)([O-])OP(=O)([O-])[O-]
- lipopolysaccharide (Helicobacter pylori) (MNXM1560222; metacycM:H-pylori-LPS), C255H445N7O153P, charge -1, SMILES CCCCCCCCCCCCCCCCCC(=O)O[C@H](CCCCCCCCCCCCC)CC(=O)N[C@H]1[C@H](OC[C@H]2O[C@H](OP(=O)([O-])OCC[NH3+])[C@H](NC(=O)C[C@H](O)CCCCCCCCCCCCCCC)[C@@H](OC(=O)C[C@H](O)CCCCCCCCCCCCC)[C@@H]2O)O[C@H](CO[C@]2(C(=O)[O-])C[C@@H](O)[C@@H](O[C@H]3O[C@H]([C@@H](O)CO)[C@@H](O)[C@H](O[C@H]4O[C@H]([C@H](O)CO)[C@@H](O)[C@H](O)[C@@H]4O[C@H]4O[C@H]([C@H](O)CO[C@@H]5O[C@H](CO)[C@H](O[C@H]6O[C@H](CO)[C@@H](O)[C@H](O)[C@H]6O)[C@H](O)[C@H]5O)[C@@H](O)[C@H](O)[C@@H]4O[C@H]4O[C@H](CO)[C@@H](O)[C@H](O[C@H]5O[C@@H](C)[C@@H](O)[C@@H](O[C@H]6O[C@H]([C@@H](CO)O[C@H]7O[C@H](CO[C@H]8O[C@H](CO[C@H]9O[C@H](CO)[C@@H](O)[C@H](O[C@H]%10O[C@H](CO)[C@@H](O)[C@H](O[C@H]%11O[C@H]([C@H](O)CO)[C@@H](O)[C@H](O[C@H]%12O[C@H]([C@H](O)CO)[C@@H](O)[C@H](O[C@H]%13O[C@H]([C@H](O)CO)[C@@H](O)[C@H](O)[C@@H]%13O[C@H]%13O[C@H](CO)[C@@H](O[C@@H]%14O[C@H](CO)[C@H](O)[C@H](O)[C@H]%14O[C@H]%14O[C@H](CO)[C@@H](O[C@@H]%15O[C@H](CO)[C@H](O)[C@H](O[C@@H]%16O[C@H](CO)[C@@H](O[C@@H]%17O[C@H](CO)[C@H](O)[C@H](O)[C@H]%17O[C@@H]%17O[C@@H](C)[C@@H](O)[C@@H](O)[C@@H]%17O)[C@H](O[C@@H]%17O[C@@H](C)[C@@H](O)[C@@H](O)[C@@H]%17O)[C@H]%16NC(C)=O)[C@H]%15O)[C@H](O[C@@H]%15O[C@@H](C)[C@@H](O)[C@@H](O)[C@@H]%15O)[C@H]%14NC(C)=O)[C@H](O[C@@H]%14O[C@@H](C)[C@@H](O)[C@@H](O)[C@@H]%14O)[C@H]%13NC(C)=O)[C@@H]%12O)[C@@H]%11O)[C@H]%10O)[C@H]9O)[C@@H](O)[C@H](O)[C@H]8O)[C@@H](O)[C@H](O)[C@H]7O)[C@@H](O)[C@H](O)[C@@H]6O)[C@@H]5O)[C@H]4NC(C)=O)[C@@H]3O)[C@@H]([C@H](O)CO)O2)[C@@H](O)[C@@H]1O
- H(+) (MNXM1; mnx:PROTON), H, charge 1, SMILES [H+]
- H. pylori core oligosaccharide-lipid A (MNXM1560174; metacycM:CPD2DNV-18), C123H225N3O54P, charge -1, SMILES CCCCCCCCCCCCCCCCCC(=O)O[C@H](CCCCCCCCCCCCC)CC(=O)N[C@H]1[C@H](OC[C@H]2O[C@H](OP(=O)([O-])OCC[NH3+])[C@H](NC(=O)C[C@H](O)CCCCCCCCCCCCCCC)[C@@H](OC(=O)C[C@H](O)CCCCCCCCCCCCC)[C@@H]2O)O[C@H](CO[C@]2(C(=O)[O-])C[C@@H](O)[C@@H](O[C@H]3O[C@H]([C@@H](O)CO)[C@@H](O)[C@H](O[C@H]4O[C@H]([C@H](O)CO)[C@@H](O)[C@H](O)[C@@H]4O[C@H]4O[C@H]([C@H](O)CO[C@@H]5O[C@H](CO)[C@H](O[C@H]6O[C@H](CO)[C@@H](O)[C@H](O)[C@H]6O)[C@H](O)[C@H]5O)[C@@H](O)[C@H](O)[C@@H]4O)[C@@H]3O)[C@@H]([C@H](O)CO)O2)[C@@H](O)[C@@H]1O
- Helicobacter pylori O-antigen (MNXM1560196; metacycM:CPD2DNV-41), C187H310N4O106P2, charge -2, SMILES CC(=O)N[C@H]1[C@@H](O[C@H]2[C@H](O[C@H]3[C@H](O[C@@H]4O[C@@H](C)[C@@H](O)[C@@H](O)[C@@H]4O)[C@@H](NC(C)=O)[C@@H](O[C@@H]4[C@@H](O[C@@H]5[C@H](O)[C@@H](O[C@@H]6[C@H](O)[C@@H](O[C@@H]7[C@@H](O)[C@@H](O[C@@H]8[C@@H](O)[C@@H](OC[C@H]9O[C@H](OC[C@H]%10O[C@H](O[C@H](CO)[C@H]%11O[C@H](O[C@H]%12[C@H](O)[C@@H](O[C@H]%13[C@H](O)[C@@H](CO)O[C@H](OP(=O)([O-])OP(=O)([O-])OC/C=C(/C)CC/C=C(/C)CC/C=C(/C)CC/C=C(/C)CC/C=C(/C)CC/C=C(/C)CC/C=C(/C)CC/C=C(/C)CC/C=C(\C)CC/C=C(\C)CCC=C(C)C)[C@@H]%13NC(C)=O)O[C@@H](C)[C@H]%12O)[C@@H](O)[C@@H](O)[C@@H]%11O)[C@H](O)[C@@H](O)[C@@H]%10O)[C@H](O)[C@@H](O)[C@@H]9O)O[C@H](CO)[C@H]8O)O[C@H](CO)[C@H]7O)O[C@H]([C@H](O)CO)[C@H]6O)O[C@H]([C@H](O)CO)[C@H]5O)O[C@H]([C@H](O)CO)[C@@H](O)[C@@H]4O)O[C@@H]3CO)O[C@H](CO)[C@H](O)[C@@H]2O)O[C@H](CO)[C@@H](O[C@@H]2O[C@H](CO)[C@H](O)[C@H](O[C@@H]3O[C@H](CO)[C@@H](O[C@@H]4O[C@H](CO)[C@H](O)[C@H](O)[C@H]4O[C@@H]4O[C@@H](C)[C@@H](O)[C@@H](O)[C@@H]4O)[C@H](O[C@@H]4O[C@@H](C)[C@@H](O)[C@@H](O)[C@@H]4O)[C@H]3NC(C)=O)[C@H]2O)[C@@H]1O[C@@H]1O[C@@H](C)[C@@H](O)[C@@H](O)[C@@H]1O

The same reaction in each source database:
- MetaCyc: Helicobacter pylori O-antigen + H. pylori core oligosaccharide-lipid A => lipopolysaccharide (Helicobacter pylori) + di-trans,octa-cis-undecaprenyl diphosphate + H+

Names: O-antigen ligase
EC numbers: 2.4.99.26 (O-antigen ligase)
Source identifiers: MetaCyc RXN2DNV-36
MetaNetX MNXR200638
